# Arbaclofen
KEGG compound C21605
Also called: (R)-Baclofen

[Properties]
  Formula: C10H12ClNO2
  Exact mass: 213.0557
  Mol weight: 213.66

[Classification]
  Prodrugs [br08324.html]

[Comment]
  Same as: D09791

[Cross-references]
  CAS: 69308-37-8
  PubChem: 340125663
  PDB-CCD: 2C0[PDBj]
